Cyclopentanone (cpd00436) in ModelSEED biochemistry

formula C5H8O, charge 0, mass 84.0; SMILES O=C1CCCC1; InChIKey BGTOWKSIORTVQH-UHFFFAOYSA-N

Synonyms: ketocyclopentane; ketopentamethylene; oxocyclopentane

KEGG C00557; MetaCyc CYCLOPENTANONE; ChEBI 16486

Formed in:
- NAD + Cyclopentanol <=> NADH + H+ + Cyclopentanone (rxn01855, EC 1.1.1.163)
Consumed in:
- NADPH + O2 + H+ + Cyclopentanone => H2O + NADP + 5-Valerolactone (rxn01856, EC 1.14.13.16)